RHEA:30755: carbamate + ATP = carbamoyl phosphate + ADP

Left side:
- carbamate: CHEBI:13941; formula CH2NO2, charge -1; SMILES NC(=O)[O-]
- ATP [ATP(4−)]: CHEBI:30616; formula C10H12N5O13P3, charge -4; SMILES Nc1ncnc2c1ncn2[C@@H]1O[C@H](COP(=O)([O-])OP(=O)([O-])OP(=O)([O-])[O-])[C@@H](O)[C@H]1O
Right side:
- carbamoyl phosphate [carbamoyl phosphate(2−)]: CHEBI:58228; formula CH2NO5P, charge -2; SMILES NC(=O)OP(=O)([O-])[O-]
- ADP [ADP(3−)]: CHEBI:456216; formula C10H12N5O10P2, charge -3; SMILES Nc1ncnc2c1ncn2[C@@H]1O[C@H](COP(=O)([O-])OP(=O)([O-])[O-])[C@@H](O)[C@H]1O
Reaction SMILES (left to right): NC(=O)[O-].NC1=NC=NC2=C1N=CN2[C@@H]1O[C@H](COP(=O)([O-])OP(=O)([O-])OP(=O)([O-])[O-])[C@@H](O)[C@H]1O>>NC(=O)OP(=O)([O-])[O-].NC1=NC=NC2=C1N=CN2[C@@H]1O[C@H](COP(=O)([O-])OP(=O)([O-])[O-])[C@@H](O)[C@H]1O
Status: approved, chemically balanced.
Cross-references: EcoCyc RXN-14196; MetaCyc RXN-14196; KEGG R01395
Comment: RHEA:30755 part of RHEA:10152 RHEA:30755 part of RHEA:18029 RHEA:30755 part of RHEA:18633

Enzymes curated in Swiss-Prot (4 proteins, 3 organisms):
- Escherichia coli (strain K12): purT, Formate-dependent phosphoribosylglycinamide formyltransferase (P33221; experimental; PMID:9184151); allK, Carbamate kinase (P37306; physiological direction right-to-left; curator inference; PMID:36384810)
- Escherichia coli O157:H7: allK, Carbamate kinase (Q8XCV5; physiological direction right-to-left; by similarity)
- Escherichia coli O6:H1 (strain CFT073 / ATCC 700928 / UPEC): allK, Carbamate kinase (Q8FK51; physiological direction right-to-left; by similarity)

Literature: PMID:10387030, PMID:9914247, PMID:9818189, PMID:19754428, PMID:13790558, PMID:12130656, PMID:26151989, PMID:14213379
